Slow, feedforward excitation converted amplitude-encoded inputs into duration- and amplitude-encoded outputs
Short-Term Plasticity in a Computational Model of the Tail-Withdrawal Circuit in Aplysia. Douglas A. Baxter, et al. Neurocomputing. ;70(10-12):1993-1999. PMC2040302, F2

Slow, feedforward excitation converted amplitude-encoded inputs into duration- and amplitude-encoded outputs. A: Response of the monosynaptic pathway alone. B: Response of the combined mono- and polysynaptic pathways to an identical input.
